Organism: Homo sapiens

Components:
1. LEP (Leptin, UniProt P41159), 3 copies
2. LEPR (Leptin receptor, UniProt P48357), 3 copies

Disease: Leptin deficiency (LEPD; [MIM:614962], [MONDO:0013991]): A rare disease characterized by low levels of serum leptin, severe hyperphagia and intractable obesity from an early age. Additional clinical conditions include hyperphagia, hypogonadotropic hypogonadism, and neuroendocrine/metabolic dysfunction.; Leptin receptor deficiency (LEPRD; [MIM:614963], [MONDO:0013992]): A rare disease characterized by normal levels of serum leptin, hyperphagia and severe obesity from an early age. Additional features include alterations in immune function, and delayed puberty due to hypogonadotropic hypogonadism.
PDB structures: 8AVF, 8X80, 8X85, 8AVO, 7Z3Q, 8AVE, 8X81
EMDB maps: EMD-15681, EMD-15683, EMD-15680, EMD-38136, EMD-38132, EMD-38131
hu.MAP: huMAP3_06280.1
Evidence: physical interaction evidence used in manual assertion (ECO:0000353); intact:EBI-15973915
References: PMID 9144295, PMID 9537324, PMID 36959263, PMID 28270795, PMID 36912891, PMID 37002197

Complex: Obesity factor-receptor complex
Complex Portal accession: CPX-11679
Also called: Leptin receptor-ligand complex; OBS-OBR complex

Mainly produced by adipocytes, LEP acts on LEPR to regulate adipose tissue via hypothalamic control of satiety and energy expenditure, thereby maintaining food intake and body weight homeostasis. The complex is also involved in other processes, including adaptive and innate immune function, reproduction, and bone metabolism. Leptin, therefore, functions as a metabolic switch, linking the body's nutritional status to energy-demanding physiological activities. Proper functioning of this complex is crucial for preventing obesity and associated secondary diseases such as diabetes, inflammation, cardiovascular disease, and cancer. Human obesity is characterized by elevated serum leptin concentrations, which appear to impair leptin transport into the central nervous system.

Properties: LEP is thought to induce LEPR dimerization via two distinct receptor-binding sites, forming an asymmetrical complex; however, alternative receptor assemblies may also exist. The canonical long-form LEPR isoform contains three highly conserved tyrosine residues (Tyr-985, Tyr-1077, and Tyr-1138), which are essential for efficient leptin signaling. In contrast, LEPR's isoform E is a soluble form of the receptor that modulates LEP bioavailability by acting as a decoy.

Gene Ontology: leptin receptor activity (GO:0038021); cytokine receptor activity (GO:0004896); regulation of cytokine production involved in inflammatory response (GO:1900015); receptor complex (GO:0043235); regulation of bone remodeling (GO:0046850); energy homeostasis (GO:0097009)